Caption: The proposed iminophosphate intermediate in reactions catalyzed by PurL and PurM. R5P is ribose 5′-phosphate. The amidine formed in each reaction is highlighted by a dashed circle.
Paper: Structural Biology of the Purine Biosynthetic Pathway. Yang Zhang, et al. Cell Mol Life Sci. ;65(23):3699-3724. PMC2596281, F11
Pathway figure: The proposed iminophosphate intermediate in reactions catalyzed by PurL and PurM
